trans-Zeatin riboside monophosphate + H2O <=> trans-Zeatin riboside + Orthophosphate
KEGG reaction R08070

[Equation]
trans-Zeatin riboside monophosphate + H2O <=> trans-Zeatin riboside + Orthophosphate

[Compounds]
* H2O (C00001, H2O)
* Orthophosphate (C00009, H3PO4)
* trans-Zeatin riboside monophosphate (C16430, C15H22N5O8P)
* trans-Zeatin riboside (C16431, C15H21N5O5)

[Substrate-product pairs]
* trans-Zeatin riboside monophosphate / trans-Zeatin riboside (RC00017)

[Pathways]
* Zeatin biosynthesis (map00908)
* Metabolic pathways (map01100)
* Biosynthesis of secondary metabolites (map01110)

[Cross-references]
* RHEA: 48567
